an alpha-Hep-(1->3)-4-O-phospho-alpha-Hep-(1->5)-[alpha-Kdo-(2->4)]-alpha-Kdo-(2->6)-[lipid A] (cpd44983) in ModelSEED biochemistry

formula C42H64N2O38PR6, charge -3; SMILES *N[C@H]1[C@@H](O*)O[C@H](CO[C@@H]2O[C@H](CO[C@]3(C(=O)[O-])C[C@@H](O[C@]4(C(=O)[O-])C[C@@H](O)[C@@H](O)[C@@H]([C@H](O)CO)O4)[C@@H](O[C@H]4O[C@H]([C@@H](O)CO)[C@@H](OP(=O)([O-])[O-])[C@H](O[C@@H]5O[C@H]([C@H](O)CO)[C@@H](O)[C@H](O)[C@@H]5O)[C@@H]4O)[C@@H]([C@H](O)CO)O3)[C@@H](O*)[C@H](O*)[C@H]2[NH2+]*)[C@@H](O)[C@@H]1O*

Synonyms: a (heptosyl)2-Kdo2-[lipid A] phosphate

MetaCyc CPD-24515

Formed in:
- ATP + an alpha-Hep-(1->3)-alpha-Hep-(1->5)-[alpha-Kdo-(2->4)]-alpha-Kdo-(2->6)-[lipid A] <=> ADP + H+ + an alpha-Hep-(1->3)-4-O-phospho-alpha-Hep-(1->5)-[alpha-Kdo-(2->4)]-alpha-Kdo-(2->6)-[lipid A] (rxn58122)
Consumed in:
- ADP-L-glycero-D-manno-heptose + an alpha-Hep-(1->3)-4-O-phospho-alpha-Hep-(1->5)-[alpha-Kdo-(2->4)]-alpha-Kdo-(2->6)-[lipid A] <=> ADP + H+ + an alpha-Hep-(1->7)-alpha-Hep-(1->3)-4-O-phospho-alpha-Hep-(1->5)-[alpha-Kdo-(2->4)]-alpha-Kdo-(2->6)-[lipid A] (rxn59601)